Other reactions (part 34 of 36)

ModelSEED model template for mycobacteria. Each reaction is followed by the functional roles that bring it into a model.

4 NADPH + O2 + Oxidizedferredoxin + Sulfoquinovosyldiacylglycerol (1-(9Z,12Z)-octadecadienoyl,2-hexadecanoyl, 18:2(9Z,12Z)/16:0) => 2 H2O + 4 NADP + Reducedferredoxin + Sulfoquinovosyldiacylglycerol (1-(9Z,12Z,15Z)-octadecatrienoyl,2-hexadecanoyl, 18:3(9Z,12Z,15Z)/16:0) (rxn35091; gapfilling)
4 NADPH + O2 + Oxidizedferredoxin + Sulfoquinovosyldiacylglycerol (1-(9Z)-octadecenoyl,2-hexadecanoyl, 18:1(9Z)/16:0) => 2 H2O + 4 NADP + Reducedferredoxin + Sulfoquinovosyldiacylglycerol (1-(9Z,12Z)-octadecadienoyl,2-hexadecanoyl, 18:2(9Z,12Z)/16:0) (rxn35092; gapfilling)
H2O + Triacylglycerol (16:0/18:1(11Z)/16:0) => H+ + Palmitate + 1,2-Diacyl-sn-glycerol (1-hexadecanoyl,2-(11Z)-octadecenoyl, 16:0/18:1(11Z)) (rxn35093; gapfilling)
H2O + Triacylglycerol (16:0/18:1(11Z)/18:0) => H+ + ocdca + 1,2-Diacyl-sn-glycerol (1-hexadecanoyl,2-(11Z)-octadecenoyl, 16:0/18:1(11Z)) (rxn35094; gapfilling)
H+ + octadecenoate + 1,2-Diacyl-sn-glycerol (1-hexadecanoyl,2-(11Z)-octadecenoyl, 16:0/18:1(11Z)) => H2O + Triacylglycerol (16:0/18:1(11Z)/18:1(11Z)) (rxn35095; gapfilling)
H+ + 1,2-Diacyl-sn-glycerol (1-hexadecanoyl,2-(11Z)-octadecenoyl, 16:0/18:1(11Z)) + octadecenoate (18:1(9Z)) => H2O + Triacylglycerol (16:0/18:1(11Z)/18:1(9Z)) (rxn35096; gapfilling)
H2O + Triacylglycerol (16:0/18:1(9Z)/16:0) => H+ + Palmitate + 1,2-Diacyl-sn-glycerol (1-hexadecanoyl,2-(9Z)-octadecenoyl, 16:0/18:1(9Z)) (rxn35099; gapfilling)
H2O + Triacylglycerol (16:0/18:1(9Z)/18:0) => H+ + ocdca + 1,2-Diacyl-sn-glycerol (1-hexadecanoyl,2-(9Z)-octadecenoyl, 16:0/18:1(9Z)) (rxn35100; gapfilling)
H+ + octadecenoate + 1,2-Diacyl-sn-glycerol (1-hexadecanoyl,2-(9Z)-octadecenoyl, 16:0/18:1(9Z)) => H2O + Triacylglycerol (16:0/18:1(9Z)/18:1(11Z)) (rxn35101; gapfilling)
H+ + 1,2-Diacyl-sn-glycerol (1-hexadecanoyl,2-(9Z)-octadecenoyl, 16:0/18:1(9Z)) + octadecenoate (18:1(9Z)) => H2O + Triacylglycerol (16:0/18:1(9Z)/18:1(9Z)) (rxn35102; gapfilling)
H2O + Triacylglycerol (18:0/18:1(9Z)/16:0) => H+ + Palmitate + 1,2-Diacyl-sn-glycerol (1-octadecanoyl,2-(9Z)-octadecenoyl, 18:0/18:1(9Z)) (rxn35105; gapfilling)
H2O + Triacylglycerol (18:0/18:1(9Z)/18:0) => H+ + ocdca + 1,2-Diacyl-sn-glycerol (1-octadecanoyl,2-(9Z)-octadecenoyl, 18:0/18:1(9Z)) (rxn35106; gapfilling)
H+ + octadecenoate + 1,2-Diacyl-sn-glycerol (1-octadecanoyl,2-(9Z)-octadecenoyl, 18:0/18:1(9Z)) => H2O + Triacylglycerol (18:0/18:1(9Z)/18:1(11Z)) (rxn35107; gapfilling)
H+ + 1,2-Diacyl-sn-glycerol (1-octadecanoyl,2-(9Z)-octadecenoyl, 18:0/18:1(9Z)) + octadecenoate (18:1(9Z)) => H2O + Triacylglycerol (18:0/18:1(9Z)/18:1(9Z)) (rxn35108; gapfilling)
H2O + Triacylglycerol (18:1(11Z)/18:1(11Z)/16:0) => H+ + Palmitate + 1,2-Diacyl-sn-glycerol (1,2-di-(11Z)-octadecenoyl, 18:1(11Z)/18:1(11Z)) (rxn35111; gapfilling)
H2O + Triacylglycerol (18:1(11Z)/18:1(11Z)/18:0) => H+ + ocdca + 1,2-Diacyl-sn-glycerol (1,2-di-(11Z)-octadecenoyl, 18:1(11Z)/18:1(11Z)) (rxn35112; gapfilling)
H+ + octadecenoate + 1,2-Diacyl-sn-glycerol (1,2-di-(11Z)-octadecenoyl, 18:1(11Z)/18:1(11Z)) => H2O + Triacylglycerol (18:1(11Z)/18:1(11Z)/18:1(11Z)) (rxn35113; gapfilling)
H+ + 1,2-Diacyl-sn-glycerol (1,2-di-(11Z)-octadecenoyl, 18:1(11Z)/18:1(11Z)) + octadecenoate (18:1(9Z)) => H2O + Triacylglycerol (18:1(11Z)/18:1(11Z)/18:1(9Z)) (rxn35114; gapfilling)
H2O + Triacylglycerol (18:1(11Z)/18:1(9Z)/16:0) => H+ + Palmitate + 1,2-Diacyl-sn-glycerol (1-(11Z)-octadecenoyl,2-(9Z)-octadecenoyl, 18:1(11Z)/18:1(9Z)) (rxn35117; gapfilling)
H2O + Triacylglycerol (18:1(11Z)/18:1(9Z)/18:0) => H+ + ocdca + 1,2-Diacyl-sn-glycerol (1-(11Z)-octadecenoyl,2-(9Z)-octadecenoyl, 18:1(11Z)/18:1(9Z)) (rxn35118; gapfilling)
H+ + octadecenoate + 1,2-Diacyl-sn-glycerol (1-(11Z)-octadecenoyl,2-(9Z)-octadecenoyl, 18:1(11Z)/18:1(9Z)) => H2O + Triacylglycerol (18:1(11Z)/18:1(9Z)/18:1(11Z)) (rxn35119; gapfilling)
H+ + 1,2-Diacyl-sn-glycerol (1-(11Z)-octadecenoyl,2-(9Z)-octadecenoyl, 18:1(11Z)/18:1(9Z)) + octadecenoate (18:1(9Z)) => H2O + Triacylglycerol (18:1(11Z)/18:1(9Z)/18:1(9Z)) (rxn35120; gapfilling)
H2O + Triacylglycerol (18:1(9Z)/18:1(11Z)/16:0) => H+ + Palmitate + 1,2-Diacyl-sn-glycerol (1-(9Z)-octadecenoyl,2-(11Z)-octadecenoyl, 18:1(9Z)/18:1(11Z)) (rxn35123; gapfilling)
H2O + Triacylglycerol (18:1(9Z)/18:1(11Z)/18:0) => H+ + ocdca + 1,2-Diacyl-sn-glycerol (1-(9Z)-octadecenoyl,2-(11Z)-octadecenoyl, 18:1(9Z)/18:1(11Z)) (rxn35124; gapfilling)
H+ + octadecenoate + 1,2-Diacyl-sn-glycerol (1-(9Z)-octadecenoyl,2-(11Z)-octadecenoyl, 18:1(9Z)/18:1(11Z)) => H2O + Triacylglycerol (18:1(9Z)/18:1(11Z)/18:1(11Z)) (rxn35125; gapfilling)
H+ + 1,2-Diacyl-sn-glycerol (1-(9Z)-octadecenoyl,2-(11Z)-octadecenoyl, 18:1(9Z)/18:1(11Z)) + octadecenoate (18:1(9Z)) => H2O + Triacylglycerol (18:1(9Z)/18:1(11Z)/18:1(9Z)) (rxn35126; gapfilling)
H2O + Triacylglycerol (18:1(9Z)/18:1(9Z)/16:0) => H+ + Palmitate + 1,2-Diacyl-sn-glycerol (1,2-di-(9Z)-octadecenoyl, 18:1(9Z)/18:1(9Z)) (rxn35129; gapfilling)
H2O + Triacylglycerol (18:1(9Z)/18:1(9Z)/18:0) => H+ + ocdca + 1,2-Diacyl-sn-glycerol (1,2-di-(9Z)-octadecenoyl, 18:1(9Z)/18:1(9Z)) (rxn35130; gapfilling)
H+ + octadecenoate + 1,2-Diacyl-sn-glycerol (1,2-di-(9Z)-octadecenoyl, 18:1(9Z)/18:1(9Z)) => H2O + Triacylglycerol (18:1(9Z)/18:1(9Z)/18:1(11Z)) (rxn35131; gapfilling)
H+ + 1,2-Diacyl-sn-glycerol (1,2-di-(9Z)-octadecenoyl, 18:1(9Z)/18:1(9Z)) + octadecenoate (18:1(9Z)) => H2O + Triacylglycerol (18:1(9Z)/18:1(9Z)/18:1(9Z)) (rxn35132; gapfilling)
3 S-Adenosyl-L-methionine + diacylglycerolhomoserine (16:0/18:1(11Z)) => 3 S-Adenosyl-homocysteine + 3 H+ + diacylglyceryl-N,N,N-trimethylhomoserine (16:0/18:1(11Z)) (rxn35135; gapfilling)
3 S-Adenosyl-L-methionine + diacylglycerolhomoserine (16:0/18:1(9Z)) => 3 S-Adenosyl-homocysteine + 3 H+ + diacylglyceryl-N,N,N-trimethylhomoserine (16:0/18:1(9Z)) (rxn35136; gapfilling)
3 S-Adenosyl-L-methionine + diacylglycerolhomoserine (18:1(11Z)/18:1(11Z)) => 3 S-Adenosyl-homocysteine + 3 H+ + diacylglyceryl-N,N,N-trimethylhomoserine (18:1(11Z)/18:1(11Z)) (rxn35137; gapfilling)
3 S-Adenosyl-L-methionine + diacylglycerolhomoserine (18:1(11Z)/18:1(9Z)) => 3 S-Adenosyl-homocysteine + 3 H+ + diacylglyceryl-N,N,N-trimethylhomoserine (18:1(11Z)/18:1(9Z)) (rxn35138; gapfilling)
3 S-Adenosyl-L-methionine + diacylglycerolhomoserine (18:1(9Z)/18:1(11Z)) => 3 S-Adenosyl-homocysteine + 3 H+ + diacylglyceryl-N,N,N-trimethylhomoserine (18:1(9Z)/18:1(11Z)) (rxn35139; gapfilling)
3 S-Adenosyl-L-methionine + diacylglycerolhomoserine (18:1(9Z)/18:1(9Z)) => 3 S-Adenosyl-homocysteine + 3 H+ + diacylglyceryl-N,N,N-trimethylhomoserine (18:1(9Z)/18:1(9Z)) (rxn35140; gapfilling)
Oleoyl-CoA + L-2-Lysophosphatidylethanolamine <=> CoA + phosphatidylethanolamine (18:0/18:1(9Z)) (rxn35142; gapfilling)
L-2-Lysophosphatidylethanolamine + linoleic coenzyme A <=> CoA + phosphatidylethanolamine (18:0/18:2(9Z,12Z)) (rxn35143; gapfilling)
L-2-Lysophosphatidylethanolamine + pinolenyl-coa <=> CoA + phosphatidylethanolamine (18:0/18:3(5Z,9Z,12Z)) (rxn35144; gapfilling)
L-2-Lysophosphatidylethanolamine + coniferonyl-coa <=> CoA + phosphatidylethanolamine (18:0/18:4(5Z,9Z,12Z,15Z)) (rxn35145; gapfilling)
Oleoyl-CoA + 1-Acyl-sn-glycero-3-phosphoethanolamine (18:1(11Z)) => CoA + phosphatidylethanolamine (18:1(11Z)/18:1(9Z)) (rxn35146; gapfilling)
1-Acyl-sn-glycero-3-phosphoethanolamine (18:1(11Z)) + linoleic coenzyme A => CoA + phosphatidylethanolamine (18:1(11Z)/18:2(9Z,12Z)) (rxn35147; gapfilling)
1-Acyl-sn-glycero-3-phosphoethanolamine (18:1(11Z)) + pinolenyl-coa => CoA + phosphatidylethanolamine (18:1(11Z)/18:3(5Z,9Z,12Z)) (rxn35148; gapfilling)
1-Acyl-sn-glycero-3-phosphoethanolamine (18:1(11Z)) + coniferonyl-coa => CoA + phosphatidylethanolamine (18:1(11Z)/18:4(5Z,9Z,12Z,15Z)) (rxn35149; gapfilling)
Oleoyl-CoA + 1-Acyl-sn-glycero-3-phosphoethanolamine (18:1(9Z)) => CoA + phosphatidylethanolamine (18:1(9Z)/18:1(9Z)) (rxn35150; gapfilling)
1-Acyl-sn-glycero-3-phosphoethanolamine (18:1(9Z)) + linoleic coenzyme A => CoA + phosphatidylethanolamine (18:1(9Z)/18:2(9Z,12Z)) (rxn35151; gapfilling)
1-Acyl-sn-glycero-3-phosphoethanolamine (18:1(9Z)) + pinolenyl-coa => CoA + phosphatidylethanolamine (18:1(9Z)/18:3(5Z,9Z,12Z)) (rxn35152; gapfilling)
1-Acyl-sn-glycero-3-phosphoethanolamine (18:1(9Z)) + coniferonyl-coa => CoA + phosphatidylethanolamine (18:1(9Z)/18:4(5Z,9Z,12Z,15Z)) (rxn35153; gapfilling)
L-Inositol + CDP-1-(9Z)-octadecenoyl,2-hexadecanoyl-sn-glycerol => CMP + 2 H+ + 1-Phosphatidyl-D-myo-inositol (1-(11Z)-octadecenoyl,2-hexadecanoyl, 18:1(11Z)/16:0) (rxn35155; gapfilling)
L-Inositol + CDP-1-(11Z)-octadecenoyl,2-hexadecanoyl-sn-glycerol => CMP + 2 H+ + 1-Phosphatidyl-D-myo-inositol (1-(9Z)-octadecenoyl,2-hexadecanoyl, 18:1(9Z)/16:0) (rxn35156; gapfilling)
PPi + CDP-1-(9Z)-octadecenoyl,2-hexadecanoyl-sn-glycerol => CTP + 3 H+ + 1-(11Z)-octadecenoyl,2-hexadecanoyl-sn-glycerol 3-phosphate (rxn35157; gapfilling)
PPi + CDP-1-(11Z)-octadecenoyl,2-hexadecanoyl-sn-glycerol => CTP + 3 H+ + 1-(9Z)-octadecenoyl,2-hexadecanoyl-sn-glycerol 3-phosphate (rxn35159; gapfilling)
CMP + H+ + phosphatidylethanolamine (18:0/18:1(9Z)) => CDPethanolamine + 1,2-Diacyl-sn-glycerol (1-octadecanoyl,2-(9Z)-octadecenoyl, 18:0/18:1(9Z)) (rxn35161; gapfilling)
CMP + H+ + phosphatidylethanolamine (18:1(11Z)/18:1(9Z)) => CDPethanolamine + 1,2-Diacyl-sn-glycerol (1-(11Z)-octadecenoyl,2-(9Z)-octadecenoyl, 18:1(11Z)/18:1(9Z)) (rxn35162; gapfilling)
CMP + H+ + phosphatidylethanolamine (18:1(9Z)/18:1(9Z)) => CDPethanolamine + 1,2-Diacyl-sn-glycerol (1,2-di-(9Z)-octadecenoyl, 18:1(9Z)/18:1(9Z)) (rxn35163; gapfilling)
H2O + 1-Acyl-sn-glycero-3-phosphoethanolamine (18:1(11Z)) => H+ + Glycerophosphoethanolamine + octadecenoate (rxn35166; gapfilling)
H2O + 1-Acyl-sn-glycero-3-phosphoethanolamine (18:1(9Z)) => H+ + Glycerophosphoethanolamine + octadecenoate (18:1(9Z)) (rxn35167; gapfilling)
4 NADPH + O2 + Oxidizedferredoxin + Phosphatidylglycerol (1-(11Z)-octadecenoyl,2-hexadecanoyl, 18:1(11Z)/16:0) => 2 H2O + 4 NADP + Reducedferredoxin + Phosphatidylglycerol (1-(11Z)-octadecenoyl,2-(3E)-hexadecenoyl, 18:1(11Z)/16:1(3E)) (rxn35169; gapfilling)
4 NADPH + O2 + Oxidizedferredoxin + Phosphatidylglycerol (1-(9Z)-octadecenoyl,2-hexadecanoyl, 18:1(9Z)/16:0) => 2 H2O + 4 NADP + Reducedferredoxin + Phosphatidylglycerol (1-(9Z)-octadecenoyl,2-(3E)-hexadecenoyl, 18:1(9Z)/16:1(3E)) (rxn35170; gapfilling)
4 NADPH + O2 + Oxidizedferredoxin + Phosphatidylglycerol (1-(9Z,12Z)-octadecadienoyl,2-hexadecanoyl, 18:2(9Z,12Z)/16:0) => 2 H2O + 4 NADP + Reducedferredoxin + Phosphatidylglycerol (1-(9Z,12Z)-octadecadienoyl,2-(3E)-hexadecenoyl, 18:2(9Z,12Z)/16:1(3E)) (rxn35171; gapfilling)
4 NADPH + O2 + Oxidizedferredoxin + Phosphatidylglycerol (1-(9Z,12Z,15Z)-octadecatrienoyl,2-hexadecanoyl, 18:3(9Z,12Z,15Z)/16:0) => 2 H2O + 4 NADP + Reducedferredoxin + Phosphatidylglycerol (1-(9Z,12Z,15Z)-octadecatrienoyl,2-(3E)-hexadecenoyl, 18:3(9Z,12Z,15Z)/16:1(3E)) (rxn35172; gapfilling)
H2O + Phosphatidylglycerophosphate (1-(11Z)-octadecenoyl,2-hexadecanoyl, 18:1(11Z)/16:0) => Phosphate + 2 H+ + Phosphatidylglycerol (1-(11Z)-octadecenoyl,2-hexadecanoyl, 18:1(11Z)/16:0) (rxn35173; gapfilling)
H2O + Phosphatidylglycerophosphate (1-(9Z)-octadecenoyl,2-hexadecanoyl, 18:1(9Z)/16:0) => Phosphate + 2 H+ + Phosphatidylglycerol (1-(9Z)-octadecenoyl,2-hexadecanoyl, 18:1(9Z)/16:0) (rxn35175; gapfilling)
Glycerol-3-phosphate + CDP-1-(9Z)-octadecenoyl,2-hexadecanoyl-sn-glycerol => CMP + Phosphatidylglycerophosphate (1-(11Z)-octadecenoyl,2-hexadecanoyl, 18:1(11Z)/16:0) (rxn35177; gapfilling)
Glycerol-3-phosphate + CDP-1-(11Z)-octadecenoyl,2-hexadecanoyl-sn-glycerol => CMP + Phosphatidylglycerophosphate (1-(9Z)-octadecenoyl,2-hexadecanoyl, 18:1(9Z)/16:0) (rxn35179; gapfilling)
4 NADPH + O2 + Oxidizedferredoxin + Phosphatidylglycerol (1-(9Z,12Z)-octadecadienoyl,2-hexadecanoyl, 18:2(9Z,12Z)/16:0) => 2 H2O + 4 NADP + Reducedferredoxin + Phosphatidylglycerol (1-(9Z,12Z,15Z)-octadecatrienoyl,2-hexadecanoyl, 18:3(9Z,12Z,15Z)/16:0) (rxn35181; gapfilling)
4 NADPH + O2 + Oxidizedferredoxin + Phosphatidylglycerol (1-(9Z)-octadecenoyl,2-hexadecanoyl, 18:1(9Z)/16:0) => 2 H2O + 4 NADP + Reducedferredoxin + Phosphatidylglycerol (1-(9Z,12Z)-octadecadienoyl,2-hexadecanoyl, 18:2(9Z,12Z)/16:0) (rxn35182; gapfilling)
H2O + phosphatidylethanolamine (18:0/18:1(9Z)) <=> H+ + L-2-Lysophosphatidylethanolamine + octadecenoate (18:1(9Z)) (rxn35183; gapfilling)
H2O + phosphatidylethanolamine (18:0/18:2(9Z,12Z)) <=> H+ + L-2-Lysophosphatidylethanolamine + linoleic acid (all cis C18:2) n-6 (rxn35184; gapfilling)
H+ + 1-Acyl-sn-glycero-3-phosphoethanolamine (18:1(11Z)) + octadecenoate (18:1(9Z)) => H2O + phosphatidylethanolamine (18:1(11Z)/18:1(9Z)) (rxn35187; gapfilling)
H+ + 1-Acyl-sn-glycero-3-phosphoethanolamine (18:1(11Z)) + linoleic acid (all cis C18:2) n-6 => H2O + phosphatidylethanolamine (18:1(11Z)/18:2(9Z,12Z)) (rxn35188; gapfilling)
H+ + 1-Acyl-sn-glycero-3-phosphoethanolamine (18:1(9Z)) + octadecenoate (18:1(9Z)) => H2O + phosphatidylethanolamine (18:1(9Z)/18:1(9Z)) (rxn35191; gapfilling)
H+ + 1-Acyl-sn-glycero-3-phosphoethanolamine (18:1(9Z)) + linoleic acid (all cis C18:2) n-6 => H2O + phosphatidylethanolamine (18:1(9Z)/18:2(9Z,12Z)) (rxn35192; gapfilling)
H2O + phosphatidylethanolamine (18:0/18:1(9Z)) <=> H+ + Aminoethanol + 1-octadecanoyl,2-(9Z)-octadecenoyl-sn-glycerol 3-phosphate (rxn35196; gapfilling)
H2O + phosphatidylethanolamine (18:0/18:2(9Z,12Z)) <=> H+ + Aminoethanol + 1-octadecanoyl,2-(9Z,12Z)-octadecadienoyl-sn-glycerol 3-phosphate (rxn35197; gapfilling)
H2O + phosphatidylethanolamine (18:0/18:3(5Z,9Z,12Z)) <=> H+ + Aminoethanol + 1-octadecanoyl,2-(5Z,9Z,12Z)-octadecatrienoyl-sn-glycerol 3-phosphate (rxn35198; gapfilling)
H2O + phosphatidylethanolamine (18:0/18:4(5Z,9Z,12Z,15Z)) <=> H+ + Aminoethanol + 1-octadecanoyl,2-(5Z,9Z,12Z,15Z)-octadecatetraenoyl-sn-glycerol 3-phosphate (rxn35199; gapfilling)
H2O + phosphatidylethanolamine (18:1(11Z)/18:1(9Z)) <=> H+ + Aminoethanol + 1-(11Z)-octadecenoyl,2-(9Z)-octadecenoyl-sn-glycerol 3-phosphate (rxn35200; gapfilling)
H2O + phosphatidylethanolamine (18:1(11Z)/18:2(9Z,12Z)) <=> H+ + Aminoethanol + 1-(11Z)-octadecenoyl,2-(9Z,12Z)-octadecadienoyl-sn-glycerol 3-phosphate (rxn35201; gapfilling)
H2O + phosphatidylethanolamine (18:1(11Z)/18:3(5Z,9Z,12Z)) <=> H+ + Aminoethanol + 1-(11Z)-octadecenoyl,2-(5Z,9Z,12Z)-octadecatrienoyl-sn-glycerol 3-phosphate (rxn35202; gapfilling)
H2O + phosphatidylethanolamine (18:1(11Z)/18:4(5Z,9Z,12Z,15Z)) <=> H+ + Aminoethanol + 1-(11Z)-octadecenoyl,2-(5Z,9Z,12Z,15Z)-octadecatetraenoyl-sn-glycerol 3-phosphate (rxn35203; gapfilling)
H2O + phosphatidylethanolamine (18:1(9Z)/18:1(9Z)) <=> H+ + Aminoethanol + 1,2-di-(9Z)-octadecenoyl-sn-glycerol 3-phosphate (rxn35204; gapfilling)
H2O + phosphatidylethanolamine (18:1(9Z)/18:2(9Z,12Z)) <=> H+ + Aminoethanol + 1-(9Z)-octadecenoyl,2-(9Z,12Z)-octadecadienoyl-sn-glycerol 3-phosphate (rxn35205; gapfilling)
H2O + phosphatidylethanolamine (18:1(9Z)/18:3(5Z,9Z,12Z)) <=> H+ + Aminoethanol + 1-(9Z)-octadecenoyl,2-(5Z,9Z,12Z)-octadecatrienoyl-sn-glycerol 3-phosphate (rxn35206; gapfilling)
H2O + phosphatidylethanolamine (18:1(9Z)/18:4(5Z,9Z,12Z,15Z)) <=> H+ + Aminoethanol + 1-(9Z)-octadecenoyl,2-(5Z,9Z,12Z,15Z)-octadecatetraenoyl-sn-glycerol 3-phosphate (rxn35207; gapfilling)
H2O + phosphatidylethanolamine (18:2(9Z,12Z)/18:3(5Z,9Z,12Z)) <=> H+ + Aminoethanol + 1-(9Z,12Z)-octadecadienoyl,2-(5Z,9Z,12Z)-octadecatrienoyl-sn-glycerol 3-phosphate (rxn35208; gapfilling)
Glycolate + Oxidizedferredoxin <=> Glyoxalate + 2 H+ + Reducedferredoxin (rxn35210; gapfilling)
GDP + H+ + Asn(-b1)GlcNAc(4-b1)GlcNAc(4-b1)Man[(6-a1)Man[(6-a1)Man(2-a1)Man](3-a1)Man](3-a1)Man[(6-a1)Man](2-a1)Man(2-a1)Man => GDP-mannose + Asn(-b1)GlcNAc(4-b1)GlcNAc(4-b1)Man[(6-a1)Man[(6-a1)Man(2-a1)Man](3-a1)Man](3-a1)Man(2-a1)Man(2-a1)Man (rxn35248; gapfilling)
H2O + Asn(-b1)GlcNAc(4-b1)GlcNAc(4-b1)Man[(6-a1)Man[(6-a1)Man(2-a1)Man](3-a1)Man(2-a1)Man](3-a1)Man(2-a1)Man(2-a1)Man => D-Mannose + Asn(-b1)GlcNAc(4-b1)GlcNAc(4-b1)Man[(6-a1)Man[(6-a1)Man(2-a1)Man](3-a1)Man](3-a1)Man(2-a1)Man(2-a1)Man (rxn35249; gapfilling)
2 H+ + 13(S)-HPODE => H2O + 13(S)-HODE (rxn35270; gapfilling)
O2 + linoleic acid (all cis C18:2) n-6 => 13(S)-HPODE (rxn35271; gapfilling)
H2O + FAD + CO <=> CO2 + H+ + FADH2 (rxn35273; gapfilling)
H2O + O2 + Methanamine => NH3 + H2O2 + Formaldehyde (rxn35274; gapfilling)
GDP + H+ + PP-Dol(-a1)GlcNAc(4-b1)GlcNAc(4-b1)Man => GDP-mannose + PP-Dol(-a1)GlcNAc(4-b1)GlcNAc (rxn35285; gapfilling)
GDP + H+ + PP-Dol(-a1)GlcNAc(4-b1)GlcNAc(4-b1)Man[(6-a1)Man](3-a1)Man(2-a1)Man => GDP-mannose + PP-Dol(-a1)GlcNAc(4-b1)GlcNAc(4-b1)Man[(6-a1)Man](3-a1)Man (rxn35293; gapfilling)
GDP + H+ + PP-Dol(-a1)GlcNAc(4-b1)GlcNAc(4-b1)Man[(6-a1)Man](3-a1)Man(2-a1)Man(2-a1)Man => GDP-mannose + PP-Dol(-a1)GlcNAc(4-b1)GlcNAc(4-b1)Man[(6-a1)Man](3-a1)Man(2-a1)Man (rxn35294; gapfilling)
GDP + H+ + PP-Dol(-a1)GlcNAc(4-b1)GlcNAc(4-b1)Man(3-a1)Man => GDP-mannose + PP-Dol(-a1)GlcNAc(4-b1)GlcNAc(4-b1)Man (rxn35297; gapfilling)
GDP + H+ + PP-Dol(-a1)GlcNAc(4-b1)GlcNAc(4-b1)Man[(6-a1)Man](3-a1)Man => GDP-mannose + PP-Dol(-a1)GlcNAc(4-b1)GlcNAc(4-b1)Man(3-a1)Man (rxn35298; gapfilling)
UDP + H+ + PP-Dol(-a1)GlcNAc(4-b1)GlcNAc => UDP-N-acetylglucosamine + PP-Dol(-a1)GlcNAc (rxn35300; gapfilling)
H2O + Asn(-b1)GlcNAc(4-b1)GlcNAc(4-b1)Man[(6-a1)Man[(6-a1)Man(2-a1)Man](3-a1)Man(2-a1)Man](3-a1)Man(2-a1)Man(2-a1)Man(3-a1)Glc(3-a1)Glc => alpha-D-Glucose + Asn(-b1)GlcNAc(4-b1)GlcNAc(4-b1)Man[(6-a1)Man[(6-a1)Man(2-a1)Man](3-a1)Man(2-a1)Man](3-a1)Man(2-a1)Man(2-a1)Man(3-a1)Glc (rxn35303; gapfilling)
H2O + Asn(-b1)GlcNAc(4-b1)GlcNAc(4-b1)Man[(6-a1)Man[(6-a1)Man(2-a1)Man](3-a1)Man(2-a1)Man](3-a1)Man(2-a1)Man(2-a1)Man(3-a1)Glc(3-a1)Glc => beta-D-Glucose + Asn(-b1)GlcNAc(4-b1)GlcNAc(4-b1)Man[(6-a1)Man[(6-a1)Man(2-a1)Man](3-a1)Man(2-a1)Man](3-a1)Man(2-a1)Man(2-a1)Man(3-a1)Glc (rxn35304; gapfilling)
H2O + Asn(-b1)GlcNAc(4-b1)GlcNAc(4-b1)Man[(6-a1)Man[(6-a1)Man(2-a1)Man](3-a1)Man(2-a1)Man](3-a1)Man(2-a1)Man(2-a1)Man(3-a1)Glc => alpha-D-Glucose + Asn(-b1)GlcNAc(4-b1)GlcNAc(4-b1)Man[(6-a1)Man[(6-a1)Man(2-a1)Man](3-a1)Man(2-a1)Man](3-a1)Man(2-a1)Man(2-a1)Man (rxn35305; gapfilling)
H2O + Asn(-b1)GlcNAc(4-b1)GlcNAc(4-b1)Man[(6-a1)Man[(6-a1)Man(2-a1)Man](3-a1)Man(2-a1)Man](3-a1)Man(2-a1)Man(2-a1)Man(3-a1)Glc => beta-D-Glucose + Asn(-b1)GlcNAc(4-b1)GlcNAc(4-b1)Man[(6-a1)Man[(6-a1)Man(2-a1)Man](3-a1)Man(2-a1)Man](3-a1)Man(2-a1)Man(2-a1)Man (rxn35306; gapfilling)
4 H2O + Asn(-b1)GlcNAc(4-b1)GlcNAc(4-b1)Man[(6-a1)Man[(6-a1)Man(2-a1)Man](3-a1)Man(2-a1)Man](3-a1)Man(2-a1)Man(2-a1)Man => 4 D-Mannose + Asn(-b1)GlcNAc(4-b1)GlcNAc(4-b1)Man[(6-a1)Man[(6-a1)Man](3-a1)Man](3-a1)Man (rxn35307; gapfilling)
2 H2O + Asn(-b1)GlcNAc(4-b1)GlcNAc(4-b1)Man[(6-a1)Man[(6-a1)Man](3-a1)Man](3-a1)Man => 2 D-Mannose + Asn(-b1)GlcNAc(4-b1)GlcNAc(4-b1)Man[(6-a1)Man](3-a1)Man (rxn35308; gapfilling)
7 H+ + Nitrite + 6 Reducedferredoxin => 2 H2O + NH3 + 6 Oxidizedferredoxin (rxn35317; gapfilling)
H2O + 4-Oxoglutaramate => NH3 + 2-Oxoglutarate (rxn35319; gapfilling)
UDP + Hyp(4-b1)Ara(2-a1)Gal => UDP-galactose + Hyp(4-b1)Ara (rxn35321; gapfilling)
UDP + Hyp(4-b1)Ara(2-b1)Ara(2-a1)Gal => UDP-galactose + Hyp(4-b1)Ara(2-b1)Ara (rxn35322; gapfilling)
UDP + Hyp(4-b1)Ara(2-b1)Ara[(2-a1)Gal](3-a1)Gal => UDP-galactose + Hyp(4-b1)Ara[(2-b1)Ara](3-a1)Gal (rxn35323; gapfilling)
UDP + Hyp(4-b1)Ara[(2-b1)Ara](3-a1)Gal(2-b1)Ara(2-a1)Gal => UDP-galactose + Hyp(4-b1)Ara[(2-b1)Ara](3-a1)Gal(2-b1)Ara (rxn35324; gapfilling)
UDP + Hyp(4-b1)Ara(2-b1)Ara(2-b1)Ara(2-a1)Gal => UDP-galactose + Hyp(4-b1)Ara(2-b1)Ara(2-b1)Ara (rxn35325; gapfilling)
UDP + Hyp(4-b1)Ara[(2-b1)Ara(2-a1)Gal](3-a1)Gal(2-b1)Ara => UDP-galactose + Hyp(4-b1)Ara[(2-b1)Ara](3-a1)Gal(2-b1)Ara (rxn35326; gapfilling)
UDP + Hyp(4-b1)Ara(2-b1)Ara[(2-a1)Gal](3-a1)Gal => UDP-galactose + Hyp(4-b1)Ara(2-b1)Ara(2-a1)Gal (rxn35327; gapfilling)
UDP + Hyp(4-b1)Ara[(2-b1)Ara(2-a1)Gal(2-b1)Ara](3-a1)Gal => UDP-galactose + Hyp(4-b1)Ara(2-b1)Ara(2-a1)Gal(5-b1)Ara (rxn35328; gapfilling)
UDP + Hyp(4-b1)Ara[(2-b1)Ara](3-a1)Gal => UDP-galactose + Hyp(4-b1)Ara(2-b1)Ara (rxn35330; gapfilling)
UDP + Hyp(4-b1)Ara(2-b1)Ara[(2-b1)Ara](3-a1)Gal => UDP-galactose + Hyp(4-b1)Ara(2-b1)Ara(2-b1)Ara (rxn35331; gapfilling)
S-Adenosyl-L-methionine + Hyp(4-b1)Ara(2-b1)Ara(2-a1)Gal(5-b1)Ara => S-Adenosyl-homocysteine + H+ + Hyp(4-b1)Ara(2-b1)Ara(2-a1)Gal(5-b1)MeAra (rxn35332; gapfilling)
UDP + Hyp(4-a1)Gal => UDP-galactose + trans-4-Hydroxy-L-proline (rxn35333; gapfilling)
UDP + Hyp(4-b1)Ara(2-b1)Ara => UDP-L-arabinose + Hyp(4-b1)Ara (rxn35334; gapfilling)
UDP + Hyp(4-b1)Ara[(2-b1)Ara(2-a1)Gal(2-b1)Ara](3-a1)Gal => UDP-L-arabinose + Hyp(4-b1)Ara(2-b1)Ara[(2-a1)Gal](3-a1)Gal (rxn35335; gapfilling)
UDP + Hyp(4-b1)Ara[(2-b1)Ara](3-a1)Gal(2-b1)Ara => UDP-L-arabinose + Hyp(4-b1)Ara[(2-b1)Ara](3-a1)Gal (rxn35336; gapfilling)
UDP + Hyp(4-b1)Ara(2-b1)Ara(2-b1)Ara => UDP-L-arabinose + Hyp(4-b1)Ara(2-b1)Ara (rxn35337; gapfilling)
UDP + Hyp(4-b1)Ara[(2-b1)Ara(2-a1)Gal](3-a1)Gal(2-b1)Ara => UDP-L-arabinose + Hyp(4-b1)Ara(2-b1)Ara[(2-a1)Gal](3-a1)Gal (rxn35338; gapfilling)
UDP + Hyp(4-b1)Ara => UDP-L-arabinose + trans-4-Hydroxy-L-proline (rxn35339; gapfilling)
UDP + Hyp(4-b1)Ara(2-b1)Ara(2-a1)Gal(5-b1)Ara => UDP-L-arabinose + Hyp(4-b1)Ara(2-b1)Ara(2-a1)Gal (rxn35340; gapfilling)
S-Adenosyl-L-methionine + Hyp(4-b1)Ara(2-b1)Ara[(2-a1)Gal](3-a1)Gal => S-Adenosyl-homocysteine + H+ + Hyp(4-b1)Ara(2-b1)Ara[(2-a1)Gal](3-a1)MeGal (rxn35341; gapfilling)
S-Adenosyl-L-methionine + Hyp(4-b1)Ara(2-b1)Ara(2-a1)Gal => S-Adenosyl-homocysteine + H+ + Hyp(4-b1)Ara(2-b1)Ara(2-a1)MeGal (rxn35342; gapfilling)
NH3 + Chorismate => H2O + Pyruvate + H+ + Anthranilate (rxn35359; gapfilling)
H2O + 2 H+ + N-Carbamoylputrescine => CO2 + NH3 + Putrescine (rxn35372; gapfilling)
H2O + O2 + Putrescine => NH3 + H2O2 + 4-Aminobutanal (rxn35374; gapfilling)
Fe+3 + Apoferritin <=> Transferrin[Fe(III)]2 (rxn35375; gapfilling)
NADPH + O2 + H+ + Magnesium protoporphyrin IX monomethyl ester <=> H2O + NADP + 13(1)-Hydroxy-Mg-protoporphyrin IX 13-monomethyl ester (rxn35400; gapfilling)
S-Adenosyl-L-methionine + Mg-protoporphyrin IX <=> S-Adenosyl-homocysteine + H+ + Magnesium protoporphyrin IX monomethyl ester (rxn35403; gapfilling)
NADP + UroporphyrinogenIII <=> NADPH + 5 H+ + Uroporphyrin III (rxn35414; gapfilling)
Adenosine 3-5-bisphosphate + Protein L-tyrosine sulfate => 3-phosphoadenylylsulfate + L-Tyrosine (rxn35445; gapfilling)
Acetate + H+ + 11-cis-Retinol => H2O + all-trans-Retinyl acetate (rxn35462; gapfilling)
Acetyl-CoA + Retinol => CoA + all-trans-Retinyl acetate (rxn35463; gapfilling)
NADPH + H+ + Retinol => NADP + 13,14-Dihydroretinol (rxn35464; gapfilling)
H2O + 3 O2 + NH3 + Nicotinate ribonucleotide + Dimethylbenzimidazole => Phosphate + 3 Formate + 4 H+ + Riboflavin (rxn35472; gapfilling)
alpha-D-Ribose 5-phosphate => Formate + H+ + 3-4-dihydroxy-2-butanone4-phosphate (rxn35475; gapfilling)
O-Acetyl-L-homoserine + Selenocysteine <=> Acetate + Selenocystathionine (rxn35477; gapfilling)
H+ + O-Phospho-L-homoserine + Selenocysteine <=> Phosphate + Selenocystathionine (rxn35481; gapfilling)
Pyridoxine phosphate + Selenocysteine <=> Pyridoxal phosphate + L-Alanine + H+ + Selenide (rxn35484; gapfilling)
H2O + Selenocystathionine <=> NH3 + Pyruvate + H+ + Selenohomocysteine (rxn35485; gapfilling)
O-Succinyl-L-homoserine + Selenocysteine <=> Succinate + Selenocystathionine (rxn35489; gapfilling)
7 Isopentenyldiphosphate + trans,trans,cis-Geranylgeranyl diphosphate => 7 PPi + Dehydrodolichol diphosphate (rxn35520; gapfilling)
2-Oxobutyrate + 2-Hydroxyethyl-ThPP <=> TPP + 2-Aceto-2-hydroxybutanoate (rxn35526; gapfilling)
2-Aceto-2-hydroxybutanoate <=> (R)-3-Hydroxy-3-methyl-2-oxopentanoate (rxn35529; gapfilling)
NADPH + H+ + (R)-3-Hydroxy-3-methyl-2-oxopentanoate <=> NADP + 2,3-Dihydroxy-3-methylvalerate (rxn35531; gapfilling)
Lipoamide + 2-Methyl-1-hydroxybutyl-TPP <=> TPP + S-(2-Methylbutanoyl)-dihydrolipoamide (rxn35550; gapfilling)
Lipoamide + 3-Methyl-1-hydroxybutyl-TPP <=> TPP + S-(3-Methylbutanoyl)-dihydrolipoamide (rxn35552; gapfilling)
ATP + L-Aspartate + 5'-Phosphoribosyl-4-carboxy-5-aminoimidazole => ADP + Phosphate + 2 H+ + SAICAR (rxn35571; gapfilling)
SAICAR <=> Fumarate + AICAR (rxn35572; gapfilling)
Quinate + Vitamin K1 => 5-Dehydroquinate + Phytonadiol (rxn35592; gapfilling)
Quinate + p-Benzosemiquinone => H+ + Quinol + 5-Dehydroquinate (rxn35593; gapfilling)
Quinate + 2-Demethylmenaquinone 8 => 5-Dehydroquinate + 2-Demethylmenaquinol 8 (rxn35594; gapfilling)
Quinate + Ubiquinone-8 => 5-Dehydroquinate + Ubiquinol-8 (rxn35596; gapfilling)
Quinate + Ubiquinone-9 => 5-Dehydroquinate + ubiquinol(9) (rxn35597; gapfilling)
Quinate + Ubidecarenone => 5-Dehydroquinate + ubiquinol(10) (rxn35598; gapfilling)
beta-D-Glucose + beta-D-Fructose <=> Gluconolactone + Sorbitol (rxn35606; gapfilling)
H+ + Vitamin K1 + Reduced nicotinamide riboside => N-Ribosylnicotinamide + Phytonadiol (rxn35608; gapfilling)
Reduced nicotinamide riboside + p-Benzosemiquinone => Quinol + N-Ribosylnicotinamide (rxn35609; gapfilling)
H+ + Reduced nicotinamide riboside + 2-Demethylmenaquinone 8 => N-Ribosylnicotinamide + 2-Demethylmenaquinol 8 (rxn35610; gapfilling)
H+ + Reduced nicotinamide riboside + Ubiquinone-8 => N-Ribosylnicotinamide + Ubiquinol-8 (rxn35612; gapfilling)
H+ + Ubiquinone-9 + Reduced nicotinamide riboside => N-Ribosylnicotinamide + ubiquinol(9) (rxn35613; gapfilling)
H+ + Ubidecarenone + Reduced nicotinamide riboside => N-Ribosylnicotinamide + ubiquinol(10) (rxn35614; gapfilling)
NADPH + O2 + H+ + CMP-N-acetylneuraminate => H2O + NADP + CMP-NeuNGc (rxn35619; gapfilling)
NADH + O2 + H+ + CMP-N-acetylneuraminate => H2O + NAD + CMP-NeuNGc (rxn35620; gapfilling)
NADH + O2 + 4'-Hydroxyacetophenone => H2O + NAD + 4-Hydroxyphenylacetate (rxn35621; gapfilling)
NADH + O2 + H+ + Lithocholate => H2O + NAD + Murideoxycholic acid (rxn35627; gapfilling)
NADH + O2 + H+ + 5beta-Cholestane-3alpha,7alpha-diol => H2O + NAD + 3alpha,7alpha,12alpha-Trihydroxycoprostane (rxn35628; gapfilling)
NADPH + O2 + H+ + Linoleate => 2 H2O + NADP + Crepenynate (rxn35631; gapfilling)
NADH + O2 + H+ + Linoleate => 2 H2O + NAD + Crepenynate (rxn35632; gapfilling)
H2O + Phenylacetyl-CoA + 2 Vitamin K1 => Phenylglyoxylyl-CoA + 2 Phytonadiol (rxn35635; gapfilling)
H2O + Phenylacetyl-CoA + 2 p-Benzosemiquinone => 2 H+ + 2 Quinol + Phenylglyoxylyl-CoA (rxn35636; gapfilling)
H2O + Phenylacetyl-CoA + 2 2-Demethylmenaquinone 8 => Phenylglyoxylyl-CoA + 2 2-Demethylmenaquinol 8 (rxn35637; gapfilling)
H2O + Phenylacetyl-CoA + 2 Ubiquinone-8 <=> Phenylglyoxylyl-CoA + 2 Ubiquinol-8 (rxn35639; gapfilling)
H2O + Phenylacetyl-CoA + 2 Ubiquinone-9 <=> Phenylglyoxylyl-CoA + 2 ubiquinol(9) (rxn35640; gapfilling)
H2O + Phenylacetyl-CoA + 2 Ubidecarenone <=> Phenylglyoxylyl-CoA + 2 ubiquinol(10) (rxn35641; gapfilling)
2 NAD + (-)-Epigallocatechin <=> 2 NADH + 3 H+ + Ephdine (rxn35644; gapfilling)
2 NAD + (-)-Epicatechin <=> 2 NADH + 3 H+ + IdB 1027 (rxn35650; gapfilling)
2 H2S2O3 + Vitamin K1 => Tetrathionate + Phytonadiol (rxn35651; gapfilling)
2 H2S2O3 + p-Benzosemiquinone => H+ + Quinol + Tetrathionate (rxn35652; gapfilling)
2 H2S2O3 + 2-Demethylmenaquinone 8 => Tetrathionate + 2-Demethylmenaquinol 8 (rxn35653; gapfilling)
2 H2S2O3 + Ubiquinone-8 <=> Tetrathionate + Ubiquinol-8 (rxn35655; gapfilling)
2 H2S2O3 + Ubiquinone-9 <=> Tetrathionate + ubiquinol(9) (rxn35656; gapfilling)
2 H2S2O3 + Ubidecarenone <=> Tetrathionate + ubiquinol(10) (rxn35657; gapfilling)
UTP + H+ + L-Fuculose1-phosphate <=> PPi + UDP-fucose (rxn35667; gapfilling)
UTP + H+ + L-Xylulose 1-phosphate <=> PPi + UDP-D-xylulose (rxn35668; gapfilling)
UTP + H+ + alpha-L-galactose-1-phosphate <=> PPi + UDP-galactose (rxn35669; gapfilling)
UTP + H+ + N-Acetyl-D-glucosamine1-phosphate <=> PPi + UDP-N-acetyl-D-mannosamine (rxn35670; gapfilling)
L-Inositol + CDP-1,2-dipalmitoylglycerol => CMP + H+ + dipalmitoyl-L-1-phosphatidyl-inositol (rxn35671; gapfilling)
H2O + 3-Ketosucrose => 3-dehydro-alpha-D-glucose + beta-D-Fructose (rxn35676; gapfilling)
2 NADP + 9-Fluorenol <=> 2 NADPH + 9-Fluorenone (rxn35681; gapfilling)
2 NAD + 9-Fluorenol <=> 2 NADH + 9-Fluorenone (rxn35682; gapfilling)
O2 + Behenoyl-CoA => H2O2 + (2E)-docosenoyl-CoA (rxn35686; gapfilling)
O2 + Icosanoyl-CoA => H2O2 + (2E)-arachidoenoyl-CoA (rxn35688; gapfilling)
O2 + cerotoyl-CoA => H2O2 + (2E)-cerotenoyl-CoA (rxn35689; gapfilling)
NADP + 2-Ethyl-1-hexanol <=> NADPH + H+ + 1-Octanal (rxn35715; gapfilling)
NAD + 2-Ethyl-1-hexanol <=> NADH + H+ + 1-Octanal (rxn35716; gapfilling)
NADP + 2-Ethyl-1-hexanol => NADPH + 9 H+ + alpha-Tolualdehyde (rxn35717; gapfilling)
NAD + 2-Ethyl-1-hexanol => NADH + 9 H+ + alpha-Tolualdehyde (rxn35718; gapfilling)
NAD + 2-trans,6-trans-Farnesol <=> NADH + H+ + 2-trans,6-trans-Farnesal (rxn35719; gapfilling)
NADP + 1-methyl-1-propanol <=> NADPH + H+ + Butanal (rxn35736; gapfilling)
NAD + 1-methyl-1-propanol <=> NADH + H+ + Butanal (rxn35737; gapfilling)
NADPH + H+ + (Z)-2-buten-1-ol => NADP + n-Butanol (rxn35738; gapfilling)
NADH + H+ + (Z)-2-buten-1-ol => NAD + n-Butanol (rxn35739; gapfilling)
NADP + n-Butanol <=> NADPH + H+ + isobutanal (rxn35740; gapfilling)
NAD + n-Butanol <=> NADH + H+ + isobutanal (rxn35741; gapfilling)
NADP + n-Butanol <=> NADPH + 3 H+ + (Z)-but-2-enal (rxn35742; gapfilling)
NAD + n-Butanol <=> NADH + 3 H+ + (Z)-but-2-enal (rxn35743; gapfilling)
NADP + H+ + 3-Hexenol <=> NADPH + hexanal (rxn35748; gapfilling)
NAD + H+ + 3-Hexenol <=> NADH + hexanal (rxn35749; gapfilling)
NADP + H+ + (-)-trans-Isopiperitenol <=> NADPH + 4-isopropylcyclohexenecarbaldehyde (rxn35884; gapfilling)
NAD + H+ + (-)-trans-Isopiperitenol <=> NADH + 4-isopropylcyclohexenecarbaldehyde (rxn35885; gapfilling)
NADP + 1-octadecanol <=> NADPH + 3 H+ + 9-octadecenal (rxn35920; gapfilling)
NAD + 1-octadecanol <=> NADH + 3 H+ + 9-octadecenal (rxn35921; gapfilling)
NAD + (E)-2-pentenol <=> NADH + H+ + (E)-2-penten-1-al (rxn35981; gapfilling)
NADP + methylbutenol <=> NADPH + H+ + (E)-2-penten-1-al (rxn35982; gapfilling)
NAD + methylbutenol <=> NADH + H+ + (E)-2-penten-1-al (rxn35983; gapfilling)
NADP + H+ + (E)-2-pentenol <=> NADPH + pentanal (rxn35986; gapfilling)
NAD + H+ + (E)-2-pentenol <=> NADH + pentanal (rxn35987; gapfilling)
NADPH + H+ + (Z)-2-buten-1-ol => NADP + 1-methyl-1-propanol (rxn35988; gapfilling)
NADH + H+ + (Z)-2-buten-1-ol => NAD + 1-methyl-1-propanol (rxn35989; gapfilling)
NADP + H+ + methylbutenol <=> NADPH + pentanal (rxn35990; gapfilling)
NAD + H+ + methylbutenol <=> NADH + pentanal (rxn35991; gapfilling)
NADPH + Decanal => NADP + 5 H+ + (-)-trans-Isopiperitenol (rxn36044; gapfilling)
NADH + Decanal => NAD + 5 H+ + (-)-trans-Isopiperitenol (rxn36045; gapfilling)
NADP + 1-methyl-1-propanol <=> NADPH + H+ + isobutanal (rxn36048; gapfilling)
NAD + 1-methyl-1-propanol <=> NADH + H+ + isobutanal (rxn36049; gapfilling)
NADP + 1-methyl-1-propanol <=> NADPH + 3 H+ + (Z)-but-2-enal (rxn36050; gapfilling)
NAD + 1-methyl-1-propanol <=> NADH + 3 H+ + (Z)-but-2-enal (rxn36051; gapfilling)
NADP + 1-Octanol <=> NADPH + H+ + 1-Octanal (rxn36054; gapfilling)
NADP + 1-docosanol <=> NADPH + H+ + docosanal (rxn36096; gapfilling)
NAD + 1-docosanol <=> NADH + H+ + docosanal (rxn36097; gapfilling)
NADP + 1-eicosanol <=> NADPH + H+ + eicosanal (rxn36103; gapfilling)
NAD + 1-eicosanol <=> NADH + H+ + eicosanal (rxn36104; gapfilling)
NADP + 1-tetradecanol <=> NADPH + H+ + tetradecanal (rxn36137; gapfilling)
NAD + 1-tetradecanol <=> NADH + H+ + tetradecanal (rxn36138; gapfilling)
NADP + 1-Triacontanol <=> NADPH + H+ + triacontanal (rxn36141; gapfilling)
NAD + 1-Triacontanol <=> NADH + H+ + triacontanal (rxn36142; gapfilling)
NADPH + 5 H+ + 21,24-triacontadienal => NADP + 1-Triacontanol (rxn36143; gapfilling)
NADH + 5 H+ + 21,24-triacontadienal => NAD + 1-Triacontanol (rxn36144; gapfilling)
NADP + 1-Triacontanol <=> NADPH + 3 H+ + 5-triacontenal (rxn36145; gapfilling)
NAD + 1-Triacontanol <=> NADH + 3 H+ + 5-triacontenal (rxn36146; gapfilling)
NADP + 1-Triacontanol <=> NADPH + 3 H+ + 16-triacontenal (rxn36147; gapfilling)
NAD + 1-Triacontanol <=> NADH + 3 H+ + 16-triacontenal (rxn36148; gapfilling)
NADP + (R)-1,2-Propanediol <=> NADPH + H+ + L-Lactaldehyde (rxn36304; gapfilling)
NAD + (R)-1,2-Propanediol <=> NADH + H+ + L-Lactaldehyde (rxn36305; gapfilling)
NADP + (R)-1,2-Propanediol <=> NADPH + 3 H+ + 2-Oxopropanal (rxn36306; gapfilling)
NAD + (R)-1,2-Propanediol <=> NADH + 3 H+ + 2-Oxopropanal (rxn36307; gapfilling)
NADP + Methanol <=> NADPH + Formaldehyde + H+ (rxn36320; gapfilling)
NADP + 1-Octanol => NADPH + 9 H+ + alpha-Tolualdehyde (rxn36328; gapfilling)
NAD + 1-Octanol => NADH + 9 H+ + alpha-Tolualdehyde (rxn36329; gapfilling)
H2O + NADP + 2-trans,6-trans-Farnesal <=> NADPH + 2 H+ + Farnesoic acid (rxn36330; gapfilling)
H2O + NADP + 4 H+ + 2-trans,6-trans-Farnesal => NADPH + Pentadecylic acid (rxn36331; gapfilling)
H2O + NAD + 4 H+ + 2-trans,6-trans-Farnesal => NADH + Pentadecylic acid (rxn36332; gapfilling)
H2O + NADP + eicosanal <=> NADPH + 12 H+ + (5Z,7E,9E,14Z,17Z)-Eicosapentaenoate (rxn36333; gapfilling)
H2O + NAD + eicosanal <=> NADH + 12 H+ + (5Z,7E,9E,14Z,17Z)-Eicosapentaenoate (rxn36334; gapfilling)
H2O + NADP + eicosanal <=> NADPH + 12 H+ + Eicosapentaenoic acid (rxn36347; gapfilling)
H2O + NAD + eicosanal <=> NADH + 12 H+ + Eicosapentaenoic acid (rxn36348; gapfilling)
H2O + NADP + eicosanal <=> NADPH + 2 H+ + Arachidic acid (rxn36361; gapfilling)
H2O + NAD + eicosanal <=> NADH + 2 H+ + Arachidic acid (rxn36362; gapfilling)
H2O + NADP + eicosanal <=> NADPH + 10 H+ + Arachidonate (rxn36375; gapfilling)
H2O + NAD + eicosanal <=> NADH + 10 H+ + Arachidonate (rxn36376; gapfilling)